Text mining of the figure suggests these Homo sapiens genes: ZBP1, RIPK3, RIPK1, AIM2, CASP8, NLRP3, CASP1, NLRP12, CASP6, FADD, GSDME, MLKL, GSDMD, CASP3

Caption: Mechanism of PANoptosis in NPCs. Signaling pathways of ZBP1-PANoptosome, RIPK1-PANoptosome, AIM2-PANoptosome and NLRP12-PANoptosome
Paper: Exploring the critical role of PANoptosis in the pathogenesis of intervertebral disc degeneration: mechanisms and potential therapeutic targets. Kaisheng Zhou, et al. Front Cell Dev Biol. 2025;13(NA). PMC12222133, F6
Pathway figure: PANoptosis in NPCs
